Alpha-N-acetylneuraminide alpha-2,8-sialyltransferase (gene ST8SIA1, UniProt Q92185, HMDBP00271, locus 12p12.1-p11.2); also called Alpha-2,8-sialyltransferase 8A, Ganglioside GD3 synthase, Ganglioside GT3 synthase, SIAT8-A, ST8SiaI, Sialyltransferase 8A, Sialytransferase St8Sia I, Sialyltransferase St8Sia I

Organism: Homo sapiens
Type: enzyme
EC: 2.4.3.8
Location: Golgi apparatus membrane; Single-pass type II membrane protein (Potential)
General function: Involved in sialyltransferase activity
Specific function: Involved in the production of gangliosides GD3 and GT3 from GM3; gangliosides are a subfamily of complex glycosphinglolipds that contain one or more residues of sialic acid.
Domains: Glyco_transf_29 (PF00777)

Reactions
Cytidine 5'-monophosphate-N-acetylneuraminic acid + alpha-N-acetylneuraminyl-(2->3)-beta-D-galactosyl-R = Cytidine monophosphate + alpha-N-acetylneuraminyl-(2->8)-alpha-N-acetylneuraminyl-(2->3)-beta-D-galactosyl-R (experimental data)
CMP-N-acetylneuraminate + GM3 = CMP+GD3 (experimental data; R05940)
CMP-N-acetylneuraminate + GD3 = CMP+GT3 (experimental data; R05947)
CMP-N-acetylneuraminate + Sialyl-3-paragloboside = CMP+3',8'-LD1 (experimental data; R06032)

Pathways
Glycosphingolipid biosynthesis - ganglio series (map00604); Glycosphingolipid biosynthesis - globo and isoglobo series (map00603); Glycosphingolipid biosynthesis - lacto and neolacto series (map00601); protein glycosylation; sphingolipid metabolism

Associated metabolites
N-Glycoloylganglioside GM2; N-Glycoloylganglioside GM1; Ganglioside GM1 (18:1/12:0); Ganglioside GM1 (18:1/9Z-18:1); Ganglioside GM1 (18:1/16:0); Ganglioside GM1 (18:1/18:0); Ganglioside GM1 (18:1/20:0); Ganglioside GM1 (18:1/22:0); Ganglioside GM1 (d18:1/24:1(15Z)); Ganglioside GM1 (d18:1/26:1(17Z))); Ganglioside GM1 (d18:1/26:0); Ganglioside GM1 (d18:1/24:0); Ganglioside GM1 (d18:1/25:0); Ganglioside GM2 (d18:1/12:0); Ganglioside GM2 (d18:1/9Z-18:1); Ganglioside GM2 (d18:1/16:0); Ganglioside GM2 (d18:1/18:0); Ganglioside GM2 (d18:1/20:0); Ganglioside GM2 (d18:1/22:0); Ganglioside GM2 (d18:1/24:1(15Z)); Ganglioside GM2 (d18:1/26:1(17Z)); Ganglioside GM2 (d18:1/26:0); Ganglioside GM2 (d18:1/24:0); Ganglioside GM2 (d18:1/25:0); Ganglioside GD3 (d18:1/26:0); Ganglioside GD3 (d18:1/25:0); Ganglioside GD3 (d18:1/24:0); Ganglioside GD3 (d18:1/16:0); Ganglioside GD3 (d18:1/18:0); Ganglioside GD3 (d18:1/12:0); Ganglioside GD3 (d18:1/20:0); Ganglioside GD3 (d18:1/9Z-18:1); Ganglioside GD3 (d18:1/22:0); Ganglioside GM1 (d18:0/12:0) (PMID 12486725); Ganglioside GM1 (d18:0/14:0) (PMID 12486725); Ganglioside GM1 (d18:0/16:0) (PMID 12486725); Ganglioside GM1 (d18:0/18:0) (PMID 12486725); Ganglioside GM1 (d18:0/18:1(11Z)) (PMID 12486725); Ganglioside GM1 (d18:0/18:1(9Z)) (PMID 12486725); Ganglioside GM1 (d18:0/20:0) (PMID 12486725); Ganglioside GM1 (d18:0/22:0) (PMID 12486725); Ganglioside GM1 (d18:0/22:1(13Z)) (PMID 12486725); Ganglioside GM1 (d18:0/23:0) (PMID 12486725); Ganglioside GM1 (d18:0/24:0) (PMID 12486725); Ganglioside GM1 (d18:0/24:1(15Z)) (PMID 12486725); Ganglioside GM1 (d18:0/25:0) (PMID 12486725); Ganglioside GM1 (d18:0/26:0) (PMID 12486725); Ganglioside GM1 (d18:0/26:1(17Z)) (PMID 12486725); Ganglioside GM1 (d18:1/14:0) (PMID 12486725); Ganglioside GM1 (d18:1/18:1(11Z)) (PMID 12486725); Ganglioside GM1 (d18:1/22:1(13Z)) (PMID 12486725); Ganglioside GM1 (d18:1/23:0) (PMID 12486725); Ganglioside GM2 (d18:0/12:0) (PMID 12486725); Ganglioside GM2 (d18:0/14:0) (PMID 12486725); Ganglioside GM2 (d18:0/16:0) (PMID 12486725); Ganglioside GM2 (d18:0/18:0) (PMID 12486725); Ganglioside GM2 (d18:0/18:1(11Z)) (PMID 12486725); Ganglioside GM2 (d18:0/18:1(9Z)) (PMID 12486725); Ganglioside GM2 (d18:0/20:0) (PMID 12486725); Ganglioside GM2 (d18:0/22:0) (PMID 12486725); Ganglioside GM2 (d18:0/22:1(13Z)) (PMID 12486725); Ganglioside GM2 (d18:0/23:0) (PMID 12486725); Ganglioside GM2 (d18:0/24:0) (PMID 12486725); Ganglioside GM2 (d18:0/24:1(15Z)) (PMID 12486725); Ganglioside GM2 (d18:0/25:0) (PMID 12486725); Ganglioside GM2 (d18:0/26:0) (PMID 12486725); Ganglioside GM2 (d18:0/26:1(17Z)) (PMID 12486725); Ganglioside GM2 (d18:1/14:0) (PMID 12486725); Ganglioside GM2 (d18:1/18:1(11Z)) (PMID 12486725); Ganglioside GM2 (d18:1/22:1(13Z)) (PMID 12486725); Ganglioside GM2 (d18:1/23:0) (PMID 12486725); Cytidine 5'-monophosphate-N-acetylneuraminic acid; Cytidine monophosphate; Ganglioside GM3

Gene Ontology
Biological process: positive regulation of cell proliferation; cellular response to heat; carbohydrate metabolic process; glycosphingolipid biosynthetic process; protein glycosylation
Cellular component: integral to Golgi membrane; integral to membrane
Component: intrinsic to golgi membrane; integral to golgi membrane; cell part; membrane part; intrinsic to membrane; intrinsic to organelle membrane
Function: catalytic activity; transferase activity; transferase activity, transferring glycosyl groups; sialyltransferase activity
Molecular function: alpha-N-acetylneuraminate alpha-2,8-sialyltransferase activity; sialyltransferase activity
Process: metabolic process; macromolecule metabolic process; macromolecule modification; protein modification process; protein amino acid glycosylation

References
PMID 14702039, PMID 15489334, PMID 8195250, PMID 8058740, PMID 7937974, PMID 8631981, PMID 15843597